Dbr1 (MGI:MGI:1931520)
Organism: Mus musculus
Type: Gene Ontology causal activity model

Annotated activities:
- Dbr1 has RNA lariat debranching enzyme activity [direct assay: PMID 10982890]
- Dbr1 acts causally upstream of or within mRNA splicing, via spliceosome [direct assay: PMID 10982890]